Pathway: phospholipid metabolism
Organism: Campylobacter fetus subsp. fetus (strain 82-40)

Class: Lipid metabolism

Member: Phosphate acyltransferase, gene plsX (CFF8240_0236), UniProt A0RMK7, EC 2.3.1.274
  a fatty acyl-[ACP] + phosphate = an acyl phosphate + holo-[ACP] [RHEA:42292]
  Location: Cytoplasm
  Function: Catalyzes the reversible formation of acyl-phosphate (acyl-PO(4)) from acyl-[acyl-carrier-protein] (acyl-ACP). This enzyme utilizes acyl-ACP as fatty acyl donor, but not acyl-CoA.
  Evidence for the pathway: by sequence model
